B1-AR couples with Gi proteins in the presence of carvedilol
The beta1-adrenergic receptor in the heart. Wenchao Xu, et al. Cell Death Discov. 2026;12(NA). PMC12830978, F4

There are two signaling pathways after binding of β1-AR to Gi protein: 1) β-arrestin/EGFR/ERK pathway; 2) β1-AR/Gi/PI3K/Akt/NOS3/cGMP/PKG pathway. Both pathways exert cardioprotective effects. (Created with BioRender.com)

Possible Homo sapiens genes, matched automatically to the figure's text: EGFR, SRC, NOS3
